MNXR100759: Ferredoxin NADH linked hydrogenase

Reaction: NADH + Ferredoxin (reduced form 4:2) = 2 H2 + Ferredoxin (oxidized form 4:2) + NAD(+)
Not balanced or not checked.
Compounds:
- NADH (MNXM10; chebi:57945), C21H27N7O14P2, charge -2, SMILES NC(=O)C1=CN([C@@H]2O[C@H](COP(=O)([O-])OP(=O)([O-])OC[C@H]3O[C@@H](N4C=NC5=C4N=CN=C5N)[C@H](O)[C@@H]3O)[C@@H](O)[C@H]2O)C=CC1
- Ferredoxin (reduced form 4:2) (MNXM145542; biggM:fdxr_42)
- H2 (MNXM1108018; chebi:18276), H2, charge 0, SMILES [H][H]
- Ferredoxin (oxidized form 4:2) (MNXM145541; biggM:fdxo_42)
- NAD(+) (MNXM8; chebi:57540), C21H26N7O14P2, charge -1, SMILES NC(=O)C1=CC=C[N+]([C@@H]2O[C@H](COP(=O)([O-])OP(=O)([O-])OC[C@H]3O[C@@H](N4C=NC5=C4N=CN=C5N)[C@H](O)[C@@H]3O)[C@@H](O)[C@H]2O)=C1

The same reaction in each source database:
- BiGG HYDFDN (Ferredoxin NADH linked hydrogenase): 2 Hydrogen + Nicotinamide adenine dinucleotide + Ferredoxin (oxidized form 4:2) = 3 H+ + Nicotinamide adenine dinucleotide - reduced + Ferredoxin (reduced form 4:2)
